Pathway figure: KYA1797K as a potential strategy to overcome resistance to EGFR targeting drugs in CRC
Paper: Interaction between Wnt/β-catenin and RAS-ERK pathways and an anti-cancer strategy via degradations of β-catenin and RAS by targeting the Wnt/β-catenin pathway. Woo-Jeong Jeong, et al. NPJ Precis Oncol. 2018;2:5. PMC5871897, F8
Automatic matches of the figure's words to Homo sapiens gene names (unchecked): LRP6, LRP5, GRB2, EGFR, APC, GSK3B, TNKS, CTNNB1, GIP

Caption: KYA1797K as a potential strategy to overcome resistance to EGFR targeting drugs in CRC. a A schematic representation of several therapeutic agents targeting the EGFR-RAS-ERK pathway including EGFR antibody drug cetuximab, FTase (farnesyl transferase) inhibitor SCH66336, KRAS-G12C specific inhibitor ARS-853 and those targeting Wnt/β-catenin pathways, including the IWR-1 and XAV939 TNKS (tankyrase) inhibitors and KYA1797K targeting RGS-Axin. b Differences in the mode of actions of TNKS inhibitors and KYA1797K. Left: TNKS inhibitors indirectly target the destruction complex by inhibiting the TNKS-mediated Axin destabilization which may change the balance of the β-catenin destruction complex components. Right: KYA1797K directly targets the destruction complex by binding to Axin-RGS which enhances the formation of the β-catenin destruction complex leading to increased GSK3β activity without changing the stoichiometry of the β-catenin destruction complex. F, farnesylation; PAR, poly-ADP-ribosylation; Dotted line, not experimentally confirmed
